chrodrimanin E (cpd39102) in ModelSEED biochemistry

formula C25H30O6, charge 0; SMILES C[C@@H]1Cc2c3c(cc(O)c2C(=O)O1)O[C@@]1(C)[C@@H](O)C[C@H]2C(C)(C)C(=O)C=C[C@]2(C)[C@@H]1C3; InChIKey AUYPZMROTWAQMT-GIOGGLKRSA-N

ChEBI 156417

Formed in:
- O2 + 2-Oxoglutarate + chrodrimanin H => H2O + CO2 + Succinate + chrodrimanin E (rxn55837)
- NADPH + O2 + H+ + verruculide A => H2O + NADP + chrodrimanin E (rxn55841)
Consumed in:
- O2 + 2-Oxoglutarate + chrodrimanin E => CO2 + Succinate + chrodrimanin A (rxn55838)